Organism: Arabidopsis thaliana
Source: PlantGSEA

Genes (17):
- AT5G66080 (Protein phosphatase 2C family protein)
- AT4G18670 (Leucine-rich repeat (LRR) family protein)
- AT3G05430 (Tudor/PWWP/MBT superfamily protein)
- AT4G01290 (chorismate synthase)
- JMJD5 (2-oxoglutarate (2OG) and Fe(II)-dependent oxygenase superfamily protein)
- ESE3 (Integrase-type DNA-binding superfamily protein)
- AT3G22600 (Bifunctional inhibitor/lipid-transfer protein/seed storage 2S albumin superfamily protein)
- IDD14 (indeterminate(ID)-domain 14)
- AT1G67910 (uncharacterized protein)
- BEH4 (BES1/BZR1 homolog 4)
- BEE1 (BR enhanced expression 1)
- AT4G38410 (Dehydrin family protein)
- ATMG01200
- BEE3 (BR enhanced expression 3)
- COBL1 (COBRA-like protein 1 precursor)
- ATMG01180
- ACS8 (1-amino-cyclopropane-1-carboxylate synthase 8)

Downregulated in 35S::ERF104 (17 genes) (Table S B PubmedID:19416906)

Gene set: BETHKE_35S-ERF104_DN
Mitogen-activated protein kinase (MAPK)¨Cmediated responses are in part regulated by the repertoire of MAPK substrates, which is still poorly eluciDated in plants. Here, the in vivo enzyme¨Csubstrate interaction of the Arabidopsis thaliana MAP kinase, MPK6, with an ethylene response factor (ERF104) is shown by fluorescence resonance energy transfer. The interaction was rapidly lost in response to flagellin-derived flg22 peptide. This complex disruption requires not only MPK6 activity, which also affects ERF104 stability via phosphorylation, but also ethylene signaling. The latter points to a novel role of ethylene in substrate release, presumably allowing the liberated ERF104 to access target genes. Microarray Data show enrichment of GCC motifs in the promoters of ERF104¨Cup-regulated genes, many of which are stress related. ERF104 is a vital regulator of basal immunity, as altered expression in both erf104 and overexpressors led to more growth inhibition by flg22 and enhanced susceptibility to a non-adapted bacterial pathogen
Authors: Liming Lai and Xijin Ge
Collection: Literature
